Pathway figure: Schematic diagram of the immunoregulatory activity of Rubi Fructus water extract (RF) on lipopolysaccharide (LPS)-stimulated RAW 264.7 macrophages
Paper: Rubi Fructus Water Extract Alleviates LPS-Stimulated Macrophage Activation via an ER Stress-Induced Calcium/CHOP Signaling Pathway. Do-Hoon Kim, et al. Nutrients. 2020 Nov;12(11):3577. PMC7700618, F5
Candidate Mus musculus genes, from OCR of the figure and alias matching: Rf, Il6, Lif

Caption: A schematic diagram of the immunoregulatory activity of Rubi Fructus water extract (RF) on lipopolysaccharide (LPS)-stimulated RAW 264.7 macrophages. RF alleviates LPS-stimulated macrophage activation via an ER stress-induced calcium/CHOP signaling pathway and the JAK/STAT pathway.
